EC 2.4.1.375: rhamnogalacturonan I galactosyltransferase (BRENDA)
Reaction: Transfer of a beta-galactosyl residue in a beta-(1->4) linkage from UDP-alpha-D-galactose to rhamnosyl residues within the rhamnogalacturonan I backbone
Synonyms: beta-1,4-galactan galactosyltransferase, POGLUT1, RG-GalT, RG-I beta[1->4]GalT, RG-I galactosyltransferase, RG-I GalT, rhamnogalacturonan I beta(1->4)galactosyltransferase, rhamnogalacturonan I galactosyltransferase, Rumi

Geshi, N.; Pauly, M.; Ulvskov, P. Solubilization of galactosyltransferase that synthesizes 1,4-beta-galactan side chains in pectic rhamnogalacturonan I (2002), Physiol. Plant., 114, 540-548 .
Organisms: Solanum tuberosum
Substrates and products: pectic rhamnogalacturonan I with short galactan chains of 2 kDa or 1.2 kDa do not serve as acceptor substrates; UDP-alpha-D-galactose + pectic rhamnogalacturonan I -> UDP + 1,4-beta-galactan side chains in pectic rhamnogalacturonan I (pectic rhamnogalacturonan I with short galactan chains of 21 or 1200 kDa)
Metals and ions: Mn2+ (10 mM used in assay conditions)
Localisation: microsome
pH optimum: 5.6 (pH optimum for transfer of galatosyl residues onto pectic rhamnogalacturonan I with short galactan chains of 21 kDa); 7.5 (pH optimum for transfer of galatosyl residues onto pectic rhamnogalacturonan I with short galactan chains of 1.2 MDa)
Names used: beta-1,4-galactan galactosyltransferase

Matsumoto, N.; Takenaka, Y.; Wachananawat, B.; Kajiura, H.; Imai, T.; Ishimizu, T. Rhamnogalacturonan I galactosyltransferase Detection of enzyme activity and its hyperactivation (2019), Plant Physiol. Biochem., 142, 173-178 .
Organisms: Vigna angularis
Protein: azuki bean, cultivar Erimo-wase
Natural substrates and products: UDP-alpha-D-galactose + rhamnogalacturonan I -> UDP + 1,4-beta-galactan side chains in rhamnogalacturonan I
Substrates and products: no activity with RG3-PA, GR84-PA RG5-PA, GR6-PA, RG7-PA, and GR8-PA; UDP-alpha-D-galactose + GR10-PA -> UDP + GR10(Gal)-PA (i.e. alpha-D-galacturonosyl-(1->2)-alpha-L-rhamnosyl-(1->4)-alpha-D-galacturonosyl-(1->2)-alpha-L-rhamnosyl-(1->4)-alpha-D-galacturonosyl-(1->2)-alpha-L-rhamnosyl-(1->4)-alpha-D-galacturonosyl-(1->2)-alpha-L-rhamnosyl-(1->4)-alpha-D-galacturonosyl-(1->2)-alpha-L-rhamnosyl-pyridylamino); UDP-alpha-D-galactose + GR12-PA -> UDP + GR12(Gal)-PA (highest activity); UDP-alpha-D-galactose + GR14-PA -> UDP + GR14(Gal)-PA (second highest activity); UDP-alpha-D-galactose + RG9-PA -> UDP + RG9(Gal)-PA
Metals and ions: Mn2+ (highest activity in the presence of 3 mM Mn2+)
Activators (+): benzalkonium chloride (3 mM benzalkonium chloride increases the enzyme activity 14fold); Cetylpyridinium chloride (3 mM cetylpyridinium chloride increases the enzyme activity about 25fold); cetyltrimethylammonium bromide (3 mM cetyltrimethylammonium bromide increases the enzyme activity 29fold); polyallylamine (0.01 mM polyallylamine increases the enzyme activity 40fold)
Inhibitors (-): Cu2+ (complete inhibition at 3 mM); Fe2+ (complete inhibition at 3 mM); NaCl (complete inhibition at 300 mM); Zn2+ (complete inhibition at 3 mM)
KM: 0.12 mM for GR10-PA (enzyme hyperactivated with 3 mM benzalkonium chloride, at pH 7.0 and 30°C); 0.2 mM for UDP-alpha-D-galactose (enzyme hyperactivated with 3 mM benzalkonium chloride, at pH 7.0 and 30°C); 0.78 mM for GR10-PA (at pH 7.0 and 30°C); 4 mM for UDP-alpha-D-galactose (at pH 7.0 and 30°C)
Localisation: Golgi apparatus
Source tissue: epicotyl
pH optimum: 6.5-7
Temperature optimum: 30 °C
Names used: RG-GalT; RG-I galactosyltransferase

Geshi, N.; Jergensen, B.; Scheller, H.; Ulvskov, P. In vitro biosynthesis of 1,4-beta-galactan attached to rhamnogalacturonan I (2000), Planta, 210, 622-629 .
Organisms: Solanum tuberosum
Natural substrates and products: UDP-alpha-D-galactose + pectic rhamnogalacturonan I -> UDP + 1,4-beta-galactan side chains in pectic rhamnogalacturonan I
Substrates and products: UDP-alpha-D-galactose + pectic rhamnogalacturonan I -> UDP + 1,4-beta-galactan side chains in pectic rhamnogalacturonan I
Metals and ions: Mg2+ maximum activity at 5 mM; Mn2+ maximum activity at 7.5 mM
Localisation: microsome
Organism: variant AZY
pH Optimum: 6 6.5

Peugnet, I.; Goubet, F.; Bruyant-Vannier, M.; Thoiron, B.; Morvan, C.; Schols, H.; Voragen, A. Solubilization of rhamnogalacturonan I galactosyltransferases from membranes of a flax cell suspension (2001), Planta, 213, 435-445 .
Organisms: Linum usitatissimum
Protein: cultivar Viking
Natural substrates and products: UDP-alpha-D-galactose + pectic rhamnogalacturonan I -> UDP + 1,4-beta-galactan side chains in pectic rhamnogalacturonan I
Metals and ions: Mg2+ (10 mM used in assay conditions)
KM: 0.46 mM for UDP-alpha-D-galactose (at pH 8.0 and 30°C)
Localisation: membrane
Molecular weight: 400000-500000 Da (gel filtration)
pH optimum: 6.5 (the enzyme has two pH optima at pH 6.5 and 8.0); 8 (the enzyme has two pH optima at pH 6.5 and 8.0)
Temperature optimum: 30 °C
Thermal stability: 47 °C (after 5 min at 47 C the enzyme retains 50% of its initial activity. Beyond 60 C, the enzyme is completely inactivated)
Names used: RG-I GalT; rhamnogalacturonan I galactosyltransferase

Geshi, N.; Jorgensen, B.; Ulvskov, P. Subcellular localization and topology of beta(1->4)galactosyltransferase that elongates beta(1->4)galactan side chains in rhamnogalacturonan I in potato (2004), Planta, 218, 862-868 .
Organisms: Solanum tuberosum
Natural substrates and products: UDP-alpha-D-galactose + pectic rhamnogalacturonan I -> UDP + 1,4-beta-galactan side chains in pectic rhamnogalacturonan I
Metals and ions: Mn2+ (10 mM used in assay conditions)
Localisation: Golgi apparatus (the enzyme is integrated into the membrane of the Golgi apparatus with its catalytic site facing the lumen)
Stability: approximately 75% of the enzyme activity is lost after treatment with proteinase in the presence of Triton X-100. In addition, the enzyme activity is recovered in the detergent phase after treatment of Golgi vesicles with Triton X-114
Names used: RG-I beta[1->4]GalT; rhamnogalacturonan I beta(1->4)galactosyltransferase